Organism: Homo sapiens
Source: UniProt keyword, keyword

Members (2726):
- AARS1, ABCB11, ABCD3, ABCE1, ABL1, ABL2, ABLIM1, ACD, ACE2, ACIN1, ACKR3, ACLY, ACTB, ACTL6A, ACTN2, ACTR5, ACVR1B, ADAR, ADCY3, ADD3, ADGRB1, ADGRG1, ADNP, ADNP2, ADORA2A, ADRB2, ADRM1, ADSL, AFF4, AFG2A, AGER, AGL, AGO1, AGO2, AGO3, AGO4, AHDC1, AHNAK, AHNAK2, AHRR, AHSA1, AICDA, AIFM1, AIFM2, AIMP1, AIMP2, AKAP12, AKAP17A, AKAP8, AKIRIN2
- AKT1, AKT2, AKT3, ALAS1, ALDH2, ALDOA, ALKBH3, ALKBH5, AMBRA1, AMOT, AMOTL1, AMOTL2, ANAPC11, ANAPC4, ANKRD13A, ANKRD17, ANKRD28, ANKRD37, ANKS3, ANLN, ANP32E, ANXA1, ANXA2, ANXA5, APBB1, APC, APEX1, APEX2, APOBEC3F, APOBEC3G, APOBEC3H, APP, AR, ARC, AREL1, ARHGAP21, ARHGAP23, ARHGDIA, ARHGEF11, ARHGEF15, ARID2, ARID3A, ARID4A, ARID4B, ARID5A, ARID5B, ARIH2, ARK2N, ARL13B, ARL14EP
- ARL2, ARL6IP4, ARL8B, ARMC5, ARNT, ARPC3, ARPC5, ARRB1, ARRB2, ARRDC1, ASAH2, ASB2, ASB6, ASH1L, ASXL1, ATAD2, ATAD5, ATCAY, ATF1, ATF3, ATF4, ATF5, ATF6, ATF7, ATF7IP, ATG14, ATG3, ATG4B, ATG5, ATG7, ATG9A, ATN1, ATP5PO, ATP6V0C, ATRX, ATXN1, ATXN10, ATXN2, ATXN2L, ATXN3, ATXN7, AUP1, AURKA, AURKB, AXIN1, AXIN2, AXL, AZI2, AZIN1, AZIN2
- BACE1, BACH1, BACH2, BAG1, BAG3, BAG6, BAHD1, BANP, BAP1, BARD1, BASP1, BAX, BAZ1A, BAZ1B, BAZ2A, BAZ2B, BBX, BCAS3, BCL10, BCL11A, BCL11B, BCL2, BCL2L1, BCL2L10, BCL2L11, BCL3, BCL6, BCL7A, BCL9L, BCLAF1, BCLAF3, BCOR, BCORL1, BECN1, BEND3, BEND5, BEND7, BEX1, BEX3, BEX4, BEX5, BFAR, BHLHE40, BHLHE41, BICRA, BID, BIK, BIRC2, BIRC3, BIRC5
- BIRC6, BIRC7, BLK, BLM, BLZF1, BMAL1, BMAL2, BMI1, BMS1, BNC2, BNIP1, BNIP5, BOD1L1, BOK, BPTF, BRAF, BRAT1, BRCA1, BRCA2, BRD1, BRD3, BRD4, BRD7, BRD8, BRD9, BRDT, BRIX1, BRMS1, BRMS1L, BRSK2, BST2, BTRC, BUB1, BUB1B, BUB3, BUD13, BUD23, BZW1, C14orf93, C19orf47, C1D, C5orf24, C9JQL5, CAAP1, CABIN1, CACTIN, CALD1, CALM1, CALM2, CALM3
- CAMK1, CAMK1D, CAND2, CANX, CAP1, CARD8, CARD9, CARM1, CASC3, CASP1, CASP3, CASP7, CASP9, CASR, CAST, CASTOR1, CASZ1, CAV1, CAV3, CAVIN1, CAVIN3, CBFA2T2, CBL, CBLB, CBLC, CBS, CBX1, CBX2, CBX3, CBX4, CBX5, CBX6, CCAR1, CCAR2, CCDC12, CCDC120, CCDC141, CCDC185, CCDC43, CCDC77, CCDC80, CCNA1, CCNA2, CCNB1, CCNB1IP1, CCNB3, CCND1, CCND2, CCND3, CCNE1
- CCNF, CCNL1, CCNT1, CCNT2, CCNY, CCP110, CCS, CCT2, CCT3, CCT5, CCT6A, CCT7, CCT8, CD151, CD1E, CD274, CD2AP, CD2BP2, CD36, CD86, CDC20, CDC23, CDC25A, CDC34, CDC37, CDC5L, CDC6, CDC7, CDC73, CDCA2, CDCA3, CDCA5, CDCA7, CDCA7L, CDCA8, CDH1, CDK1, CDK11B, CDK12, CDK13, CDK5R1, CDK5RAP3, CDK9, CDKN1A, CDKN1B, CDKN2A, CDKN2AIP, CDT1, CDX2, CEBPA
- CEBPB, CEBPD, CEBPE, CEBPG, CELF1, CENPA, CENPB, CENPC, CENPE, CENPH, CENPI, CENPU, CEP131, CEP192, CEP290, CEP63, CEP68, CETN2, CFDP1, CFL1, CFTR, CGAS, CHAF1A, CHAMP1, CHD3, CHD4, CHD8, CHD9, CHEK1, CHEK2, CHERP, CHFR, CHMP2A, CHMP3, CHMP4B, CHMP5, CHMP6, CHRNA3, CHTOP, CHUK, CIDEC, CIR1, CISD1, CISH, CIZ1, CKAP2L, CKB, CLCN5, CLDN2, CLDN8
- CLEC2B, CLOCK, CLSPN, CLSTN3, CLU, CMPK1, CNOT4, COA8, COIL, COMMD1, COP1, COPE, COQ9, CORO1A, CORO7, COX5A, COX8A, CPEB3, CPSF3, CPSF7, CRABP2, CRBN, CREB1, CREB3L1, CREB3L2, CREB3L3, CREB5, CREBBP, CREM, CRTC2, CRTC3, CRY1, CRY2, CS, CSDE1, CSF1R, CSNK2B, CSRP1, CSRP2, CSTF2, CTBP1, CTCF, CTNNA1, CTNNB1, CTNND1, CTTN, CUL1, CUL2, CUL3, CUL4A
- CUL4B, CUL5, CUL7, CUL9, CUX1, CWC25, CWF19L2, CXCL14, CXCR4, CXXC1, CYBA, CYBB, CYLD, CYP3A4, CYP51A1, CYRIB, CYTH1, DAB1, DAPK1, DAXX, DAZAP2, DCC, DCLRE1A, DCLRE1B, DCTN1, DCTN4, DCUN1D1, DCUN1D4, DCX, DDB1, DDB2, DDIT3, DDIT4, DDRGK1, DDX1, DDX10, DDX17, DDX19A, DDX21, DDX23, DDX24, DDX39A, DDX39B, DDX3X, DDX3Y, DDX41, DDX42, DDX46, DDX5, DDX50
- DDX59, DDX6, DEDD, DELE1, DEPDC5, DEPTOR, DES, DGCR8, DHX15, DHX33, DHX38, DHX8, DHX9, DIABLO, DIAPH3, DIDO1, DIO2, DIRAS2, DISC1, DIXDC1, DKC1, DLG1, DLG4, DLGAP1, DLGAP5, DLL1, DLL3, DMAP1, DNAI7, DNAJA2, DNAJB2, DNM1L, DNMT1, DNMT3A, DNMT3B, DNTTIP2, DPF1, DPF2, DPF3, DPY30, DRD4, DRG1, DRG2, DSN1, DST, DSTN, DTL, DTNBP1, DTX1, DTX3L
- DUS3L, DUSP1, DUSP6, DVL1, DVL2, DVL3, DYNLL1, DYRK2, DYRK3, E2F1, E2F6, E4F1, EBF1, EBNA1BP2, ECPAS, ECSIT, ECT2, EEF1A1, EEF1B2, EEF1G, EEF2, EFTUD2, EGFR, EGLN2, EGLN3, EGR1, EGR2, EHD3, EHMT1, EHMT2, EID1, EIF1AY, EIF2AK1, EIF2AK2, EIF2B5, EIF2S2, EIF3H, EIF3I, EIF3J, EIF4A1, EIF4A3, EIF4B, EIF4E2, EIF4EBP1, EIF4ENIF1, EIF4G2, EIF5, EIF6, ELAVL1, ELF2
- ELK1, ELK3, ELK4, ELL2, ELOC, EMC2, EME1, ENC1, ENO1, ENO2, ENOSF1, ENTREP1, ENY2, EP300, EPAS1, EPB41L2, EPC1, EPC2, EPHA1, EPHA2, EPHA8, EPHB1, EPHB2, EPHB3, EPM2A, EPN1, EPN2, EPOR, EPS15, EPS8, ERBB4, ERCC1, ERCC2, ERCC4, ERCC6, ERF, ERG, ERH, ESCO1, ESR1, ESRRA, ESRRG, ESS2, ETAA1, ETF1, ETS1, ETV1, ETV3, ETV4, ETV5
- ETV6, EVI5, EXOSC10, EXOSC3, EXOSC9, EYA1, EYA4, EZH1, EZH2, F2RL1, FAM111A, FAM111B, FAM120C, FAM161A, FAM50A, FAN1, FANCD2, FANCE, FANCI, FANCL, FANK1, FASLG, FASN, FBF1, FBH1, FBL, FBRS, FBRSL1, FBXL19, FBXL2, FBXL5, FBXO30, FBXO31, FBXO43, FBXO46, FBXO5, FBXW5, FBXW7, FCHO2, FER, FEZ1, FGF2, FGFR1, FGFR2, FGFR3, FGFR4, FGR, FHL1, FHL2, FIGNL1
- FIS1, FKBP4, FKBP5, FKBP8, FLNA, FLNB, FLNC, FLT1, FLT3, FLYWCH1, FMO2, FMR1, FNBP4, FNIP1, FOS, FOSL2, FOXC1, FOXC2, FOXK2, FOXL2, FOXM1, FOXO1, FOXO3, FOXO4, FOXP1, FOXP3, FOXP4, FRMD4B, FRS2, FSBP, FSCN1, FTSJ3, FUBP1, FUBP3, FUNDC1, FUS, FXR1, FYTTD1, FZD1, FZD10, FZD2, FZD3, FZD4, FZD5, FZD6, FZD7, FZD8, FZD9, FZR1, G3BP1
- G3BP2, GABRA5, GAN, GAPDH, GAR1, GATA1, GATA2, GATA6, GATAD1, GATAD2A, GATAD2B, GBP1, GBP2, GBP4, GBP6, GCM1, GCSAM, GDAP1, GEMIN5, GET4, GFI1, GGA1, GGA2, GGA3, GHR, GID8, GIGYF2, GINS2, GJA1, GLI1, GLI2, GLI3, GLUL, GLYR1, GMEB2, GNAS, GNL3, GNL3L, GPALPP1, GPANK1, GPATCH1, GPATCH2L, GPATCH4, GPATCH8, GPER1, GPI, GPKOW, GPR158, GPR37, GPR37L1
- GPS2, GRB2, GRIA2, GRIK2, GRIK3, GRK3, GRM8, GSDMB, GSDMD, GSDME, GSTM3, GTF2H1, GTF2I, GTF2IRD1, GTF3C1, GTF3C4, GTPBP4, H2AC1, H2AC12, H2AC14, H2AC15, H2AC18, H2AC20, H2AC21, H2AC25, H2AC4, H2AC6, H2AC7, H2AJ, H2AX, H2AZ1, H2AZ2, H2BC1, H2BC11, H2BC12, H2BC12L, H2BC13, H2BC14, H2BC15, H2BC17, H2BC18, H2BC19P, H2BC20P, H2BC21, H2BC26, H2BC3, H2BC5, H2BC7, H2BC9, H2BK1
- H3-3A, H3-4, H3-5, H3-7, H3C11, H3C15, H4C4, HABP4, HACE1, HAPSTR1, HAS2, HAVCR1, HAVCR2, HBP1, HCFC1, HCFC2, HCK, HDAC1, HDAC2, HDAC3, HDAC4, HDAC5, HDAC6, HDAC9, HDGF, HDGFL2, HDX, HECW2, HEMK2, HERC2, HERC3, HERC5, HES1, HGS, HIC1, HIF1A, HIF3A, HINFP, HIPK1, HIPK2, HIPK3, HIRA, HJURP, HLA-A, HLA-DRA, HLA-DRB1, HLA-DRB3, HLA-DRB4, HLA-DRB5, HLTF
- HMBOX1, HMCES, HMG20B, HMGA1, HMGCR, HMGN2, HMGN5, HMGXB4, HNF1A, HNF4A, HNRNPA0, HNRNPA1, HNRNPA2B1, HNRNPA3, HNRNPAB, HNRNPC, HNRNPD, HNRNPDL, HNRNPF, HNRNPH1, HNRNPH2, HNRNPH3, HNRNPK, HNRNPL, HNRNPLL, HNRNPM, HNRNPR, HNRNPU, HNRNPUL1, HOMEZ, HOXB9, HOXC10, HOXC11, HP1BP3, HPRT1, HRAS, HSF1, HSF2, HSF2BP, HSF4, HSFX2, HSP90AA1, HSP90AB1, HSP90B2P, HSPA5, HSPA8, HSPD1, HTATSF1, HTRA2, HTT
- ICAM1, ID2, IFI16, IFI27, IFIH1, IFIT1, IFITM3, IFNAR1, IFNGR1, IFNLR1, IFT172, IGBP1, IGF1R, IGF2BP3, IK, IKBKB, IKBKE, IKBKG, IKZF1, IKZF2, IKZF3, IKZF4, IKZF5, IL10RA, IL1RL1, IL22RA1, IL24, IL3RA, IL7R, ILF2, ILF3, IMPDH2, ING1, ING2, ING3, INO80D, INO80E, INSIG1, INSIG2, INSR, INTS10, INTS11, INTS12, INTS13, INTS4, INTS9, INVS, IRAK1, IREB2, IRF1
- IRF2, IRF2BP1, IRF2BP2, IRF2BPL, IRF3, IRF5, IRF6, IRF7, IRF8, IRF9, IRGM, IRS1, IRS2, IRS4, ISL1, ITCH, ITGB1, ITGB3BP, ITK, ITPR1, ITPRID2, JADE1, JAK1, JAK2, JDP2, JKAMP, JMJD1C, JMY, JOSD1, JUN, JUNB, KANSL1, KANSL1L, KANSL2, KAT2A, KAT5, KAT6A, KAT6B, KAT7, KATNA1, KBTBD13, KCNA5, KCNB1, KCNH5, KCNIP3, KCNK1, KCNQ1, KCNQ2, KCNQ3, KCTD1
- KDM1A, KDM2A, KDM2B, KDM3B, KDM4A, KDM4D, KDM5A, KDM5B, KDM5C, KDM5D, KDM6B, KDR, KEAP1, KHDRBS1, KHDRBS3, KHSRP, KIAA1586, KIAA1958, KIF11, KIF18A, KIF22, KIF23, KIF26B, KIF2C, KIF4A, KIF4B, KIF5B, KIF7, KIT, KLF1, KLF10, KLF2, KLF3, KLF4, KLF5, KLF8, KLHDC2, KLHL12, KLHL24, KLHL41, KMT2A, KMT2B, KMT2D, KMT2E, KMT5A, KMT5B, KNOP1, KPNA1, KPNA2, KRAS
- KRR1, KRT14, KRT15, KRT17, KRT18, KRT7, KRT8, KRT81, KRT83, KRT85, KRT86, L1RE1, L3MBTL1, L3MBTL2, L3MBTL3, LAMTOR1, LAPTM4B, LARP1, LARP7, LAS1L, LAT, LAT2, LCK, LCOR, LCORL, LDB1, LDB2, LDHA, LDHAL6A, LDLR, LEF1, LIMA1, LIMK1, LIN37, LIN54, LIN9, LLPH, LMNA, LMNB1, LMNB2, LMO7, LMOD3, LPIN1, LPP, LRIF1, LRP6, LRP8, LRRFIP1, LRRK2, LRSAM1
- LRWD1, LSM11, LSM14B, LSM4, LSR, LTF, LTN1, LUC7L3, LYAR, LYN, MACROD1, MACROD2, MACROH2A1, MACROH2A2, MAD1L1, MAEA, MAF, MAF1, MAFA, MAFB, MAFG, MAFK, MAG, MAGEA3, MAGEA6, MAGI3, MAK16, MAP1LC3B, MAP2K6, MAP3K14, MAP3K2, MAP3K5, MAP3K7, MAP4, MAP4K1, MAP4K2, MAP7, MAP7D1, MAPK1, MAPK12, MAPK14, MAPK15, MAPK3, MAPK6, MAPK8IP1, MAPKAPK2, MAPRE2, MAPT, MARCHF1, MARCHF5
- MARCHF6, MARK4, MARVELD2, MAST2, MAT2A, MATR3, MAVS, MBD1, MBD3, MBIP, MC2R, MCL1, MCM10, MCM2, MCM4, MCM7, MCRS1, MDC1, MDH1, MDM2, MDM4, MEAF6, MECOM, MED15, MED6, MED7, MEF2A, MEF2C, MEF2D, MEGF10, MEPCE, MET, METTL3, METTL8, MFAP1, MFHAS1, MFN1, MFN2, MGA, MGRN1, MIB1, MIB2, MICA, MIDEAS, MIER1, MIS18A, MIS18BP1, MITF, MKI67, MKRN1
- MLH1, MLLT1, MLLT10, MLLT11, MLLT3, MLST8, MMS19, MMTAG2, MOAP1, MOGAT3, MORC2, MORC3, MOV10, MPEG1, MPHOSPH10, MPHOSPH6, MPHOSPH9, MPL, MRC2, MRE11, MRGBP, MRPL12, MRTFB, MSANTD2, MSANTD3, MSANTD4, MSH2, MSI2, MSL1, MSL2, MSMO1, MSRB1, MST1R, MSX1, MTA1, MTA2, MTARC2, MTF2, MTHFD2, MTMR4, MTOR, MTREX, MTX1, MUL1, MUSK, MVP, MX1, MXD1, MYB, MYBBP1A
- MYBL1, MYBL2, MYBPC3, MYC, MYCBP2, MYD88, MYEF2, MYH9, MYLIP, MYO1B, MYOCD, MYOD1, MYSM1, MZF1, N4BP1, N4BP2, NAB1, NAB2, NABP2, NACA, NACA2, NACA4P, NACC1, NACC2, NAE1, NAF1, NASP, NBN, NBR1, NCAPH, NCBP1, NCBP3, NCL, NCOA1, NCOA2, NCOA4, NCOR1, NCOR2, NDFIP1, NDFIP2, NECTIN1, NEDD4, NEDD4L, NEDD9, NEFL, NELFE, NES, NEURL4, NF1, NF2
- NFAT5, NFATC2, NFATC2IP, NFATC3, NFATC4, NFE2, NFE2L1, NFE2L2, NFE4, NFIL3, NFIX, NFKB1, NFKB2, NFKBIA, NFRKB, NFX1, NFYB, NHP2, NIFK, NINL, NIPSNAP1, NKAP, NKAPD1, NKD2, NKRF, NKTR, NKX3-1, NLRP1, NLRP3, NLRP6, NME1, NMI, NMNAT2, NOC3L, NOD1, NOD2, NOL3, NOL7, NOL8, NOL9, NOLC1, NONO, NOP16, NOP2, NOP56, NOP58, NOS1, NOS2, NOTCH1, NOTCH2
- NOVA2, NPAS4, NPAT, NPM1, NPRL2, NPTXR, NQO1, NR1D1, NR1D2, NR1H2, NR1H3, NR1H4, NR2C1, NR2C2, NR2E3, NR3C1, NR5A1, NR5A2, NRAS, NRF1, NRIP1, NRL, NSA2, NSD1, NSD3, NSMCE1, NSMCE2, NSRP1, NSUN2, NTHL1, NTRK1, NTRK2, NUAK1, NUDT16L1, NUDT5, NUFIP2, NUMA1, NUMB, NUP153, NUP155, NUP214, NUP50, NUP98, NUSAP1, NVL, OBI1, ODF2, OFD1, OGDH, OGT
- OPRD1, OPRM1, OR51B2, ORAI1, ORC3, ORC5, ORC6, ORMDL3, OTULIN, OTX1, PA2G4, PABIR1, PABPC3, PABPC4, PAF1, PAIP2, PAIP2B, PAK2, PAK3, PAK4, PALM2AKAP2, PALMD, PAPOLA, PARD6A, PARK7, PARP1, PATZ1, PAX6, PAXBP1, PBK, PBRM1, PCBP1, PCBP2, PCF11, PCGF1, PCGF2, PCGF6, PCK1, PCLAF, PCM1, PCNA, PCNP, PCNT, PCYT1A, PDAP1, PDCD1, PDCD10, PDCD11, PDCD2, PDCD4
- PDE3A, PDE4A, PDE4D, PDGFC, PDGFRA, PDGFRB, PDLIM5, PDPK1, PDZRN3, PEF1, PEG10, PELI1, PELO, PELP1, PER1, PER2, PER3, PES1, PEX5, PFDN6, PFN1, PGBD1, PGR, PHC1, PHC2, PHC3, PHF10, PHF12, PHF14, PHF2, PHF20, PHF20L1, PHF21A, PHF3, PHF6, PHGDH, PHIP, PI4K2A, PIAS1, PIAS2, PIAS3, PIAS4, PICALM, PIK3C3, PIK3R1, PIK3R2, PIM1, PIM3, PIMREG, PIN4
- PIP4K2B, PIP5K1A, PIWIL1, PJA1, PKD2, PKM, PKN1, PLA2G4A, PLAG1, PLCG1, PLD3, PLEKHA2, PLEKHA5, PLIN2, PLIN3, PLK1, PLK4, PML, PMP22, PNISR, PNN, PNPLA2, POGK, POGZ, POLB, POLD1, POLD3, POLD4, POLDIP3, POLH, POLI, POLR1G, POLR2A, POLR2E, POLR3D, POLR3E, POLR3F, POMP, POU2AF1, POU5F1, PPARA, PPARD, PPARG, PPARGC1A, PPFIBP1, PPHLN1, PPIA, PPIG, PPIL2, PPIL4
- PPM1B, PPP1R10, PPP1R11, PPP1R15A, PPP1R3C, PPP2CA, PPP2CB, PPP2R5B, PRDM1, PRDM10, PRDM11, PRDM15, PRDM2, PRDX1, PRKAA1, PRKAA2, PRKCG, PRKDC, PRKN, PRMT1, PROX1, PRP4K, PRPF3, PRPF31, PRPF40A, PRPF40B, PRR11, PRR5L, PRRC2B, PRRC2C, PSIP1, PSMA1, PSMC1, PSMC2, PSMC3, PSMD11, PSMD12, PSMD3, PSMD4, PSMD7, PSMD8, PTBP1, PTBP3, PTCH1, PTEN, PTGES3, PTK2, PTMA, PTOV1, PTPN14
- PTPN6, PTPRN, PTRH2, PTTG1, PUF60, PWWP2A, PYCARD, QKI, QRICH1, QSER1, RAB10, RAB13, RAB1A, RAB7A, RABGEF1, RAC1, RAC3, RACGAP1, RAD18, RAD21, RAD23A, RAD51, RAD51AP1, RAD54L2, RAG1, RAI1, RALY, RAN, RANBP1, RANBP2, RANBP9, RANGAP1, RAP2A, RAPGEF1, RAPGEF2, RAPSN, RARA, RARG, RASGRF1, RASGRF2, RASSF7, RBAK, RBBP4, RBBP5, RBBP6, RBBP7, RBBP8, RBCK1, RBM12B, RBM14
- RBM15, RBM15B, RBM17, RBM19, RBM22, RBM23, RBM25, RBM26, RBM28, RBM33, RBM34, RBM39, RBM4, RBM45, RBM6, RBM8A, RBMX, RBMX2, RBMXL1, RCE1, RCHY1, RCOR1, RCOR2, RCOR3, RELA, RERE, RESF1, REST, REXO4, RFC1, RFFL, RFXAP, RGS12, RGS17, RGS20, RGS3, RGS7, RHEB, RHNO1, RHOA, RHOBTB2, RHOT1, RHOT2, RHOU, RIC3, RICTOR, RIGI, RIPK1, RIPK2, RIPK3
- RIPK4, RLF, RMI1, RNF11, RNF111, RNF112, RNF114, RNF115, RNF123, RNF125, RNF126, RNF128, RNF13, RNF133, RNF138, RNF139, RNF14, RNF144A, RNF144B, RNF146, RNF152, RNF167, RNF168, RNF169, RNF181, RNF183, RNF186, RNF187, RNF2, RNF212B, RNF213, RNF216, RNF220, RNF25, RNF31, RNF34, RNF4, RNF40, RNF41, RNF43, RNF8, RNPS1, ROBO1, ROPN1, ROPN1B, ROPN1L, RORA, RP9, RPA1, RPA2
- RPA3, RPAIN, RPAP3, RPH3A, RPL10, RPL10A, RPL11, RPL12, RPL13, RPL14, RPL15, RPL18, RPL18A, RPL19, RPL23A, RPL24, RPL26, RPL26L1, RPL28, RPL3, RPL30, RPL32, RPL34, RPL35, RPL38, RPL4, RPL5, RPL6, RPL7A, RPL8, RPLP0, RPLP0P6, RPLP1, RPN1, RPN2, RPS10, RPS13, RPS14, RPS15, RPS17, RPS18, RPS2, RPS20, RPS21, RPS23, RPS24, RPS27A, RPS3, RPS3A, RPS4X
- RPS5, RPS6, RPS6KA5, RPS7, RPS8, RPS9, RPSA, RPTOR, RRAGA, RRAGB, RRBP1, RREB1, RRM2, RRP12, RRP15, RRP9, RRS1, RSAD2, RSBN1, RSBN1L, RSF1, RSL1D1, RSRC2, RTCB, RUNX2, RUNX3, RUSC1, RUVBL1, RUVBL2, RXRA, RYBP, S100A10, SAFB, SAFB2, SAGE1, SALL1, SALL2, SALL4, SAMD11, SAMHD1, SAP130, SAP18, SAP30, SAP30BP, SAP30L, SART1, SASS6, SATB1, SATB2, SCAF1
- SCAF11, SCAF8, SCAMP3, SCAP, SCML2, SCN10A, SCN2A, SCN3A, SCN5A, SCN8A, SCN9A, SCNM1, SCNN1A, SCNN1B, SCNN1G, SCRIB, SDE2, SEC31A, SEC31B, SEH1L, SELENOK, SELENOS, SELENOV, SENP2, SENP6, SEPHS2, SEPTIN4, SERBP1, SERTAD1, SERTAD2, SESN2, SET, SETD2, SETD3, SETDB1, SETX, SF3A1, SF3B1, SF3B2, SF3B6, SFN, SFPQ, SGCE, SGK1, SGO1, SH3KBP1, SH3RF1, SH3RF2, SH3RF3, SHB
- SIL1, SIN3A, SIN3B, SIPA1L1, SIRT1, SIRT2, SIRT6, SIRT7, SIX1, SKI, SKIDA1, SKIL, SKP1, SKP2, SLBP, SLC11A2, SLC12A3, SLC2A4, SLC31A2, SLC38A2, SLC39A14, SLC39A4, SLC3A2, SLC40A1, SLC4A1AP, SLC7A11, SLC7A5, SLC9A1, SLC9A6, SLF1, SLFN5, SLTM, SLU7, SLX4, SLX4IP, SMAD1, SMAD2, SMAD3, SMAD4, SMAD6, SMAD7, SMAP, SMARCA1, SMARCA2, SMARCA4, SMARCA5, SMARCAD1, SMARCB1, SMARCC1, SMARCC2
- SMARCD1, SMARCD2, SMARCE1, SMC1A, SMC3, SMC5, SMC6, SMCHD1, SMN1, SMU1, SMURF1, SMURF2, SMYD5, SNAI1, SNAI2, SNCA, SNCAIP, SND1, SNIP1, SNRNP200, SNRNP35, SNRNP40, SNRNP48, SNRNP70, SNRPA1, SNRPB2, SNRPD1, SNRPD2, SNW1, SNX3, SNX9, SOAT2, SOBP, SOCS2, SOD1, SOD2, SON, SORBS2, SOX2, SOX6, SOX9, SP1, SP100, SP140L, SP3, SP7, SPART, SPATA6, SPDL1, SPIN1
- SPINDOC, SPMIP4, SPN, SPRED1, SPRED2, SPRED3, SPRTN, SPTY2D1, SQLE, SQSTM1, SRBD1, SRC, SREBF1, SREBF2, SREK1, SRFBP1, SRP72, SRRM1, SRRM2, SRRT, SRSF1, SRSF11, SRSF6, SRSF7, SRSF9, SSR4, SSRP1, STAG1, STAM, STAMBP, STAT1, STAT2, STAT5A, STBD1, STIL, STING1, STIP1, STK3, STK38, STMN2, STON2, STUB1, STX1A, STX8, STXBP5L, SUB1, SUDS3, SUFU, SUGP2, SUGT1
- SUMO1, SUMO1P1, SUMO2, SUMO3, SUN1, SUPT16H, SUPT3H, SUPT4H1, SUPT5H, SUPT7L, SUV39H1, SUV39H2, SUZ12, SYF2, SYK, SYMPK, SYNCRIP, SYNE2, SYP, SYT11, SYVN1, TAB1, TAB2, TAB3, TADA2A, TADA3, TAF1, TAF12, TAF15, TAF3, TAF6, TAF7, TAGLN2, TAL1, TARDBP, TARS1, TASOR, TASOR2, TBC1D3, TBC1D3B, TBC1D3C, TBC1D3D, TBC1D3E, TBC1D3F, TBC1D3G, TBC1D3H, TBC1D3I, TBC1D3K, TBC1D3L, TBCB
- TBK1, TBL1X, TBL1XR1, TBL1Y, TBL2, TBL3, TBRG1, TBX21, TCEA1, TCEA2, TCERG1, TCF12, TCF20, TCF3, TCF7L2, TCHP, TCOF1, TDG, TDP2, TDRD3, TDRKH, TEK, TEKT1, TEKT2, TEKT3, TEKT4, TEKT5, TELO2, TENT4B, TERF1, TERF2, TERF2IP, TERT, TET1, TET2, TET3, TFAP2A, TFAP2B, TFAP2C, TFAP4, TFDP1, TFE3, TFEB, TFPT, TGFBR1, THOC1, THOC5, THRAP3, TIAM1, TICAM1
- TINF2, TIRAP, TK1, TKT, TLE1, TLE2, TLE3, TLE4, TLE5, TLR2, TLR3, TLR4, TLR8, TMBIM6, TMPO, TMSB4X, TNFAIP8L2, TNIP2, TNK2, TNKS, TNKS2, TNRC18, TNS2, TOM1, TOMM20, TOMM34, TOMM5, TOMM70, TOP1, TOP2A, TOP2B, TOPBP1, TOPORS, TOR1AIP1, TP53, TP53BP1, TP63, TP73, TPH1, TPI1, TPX2, TRA2A, TRA2B, TRAF1, TRAF2, TRAF3, TRAF4, TRAF5, TRAF6, TRAF7
- TRAIP, TREX1, TRIM11, TRIM13, TRIM14, TRIM16, TRIM17, TRIM2, TRIM21, TRIM22, TRIM24, TRIM25, TRIM26, TRIM28, TRIM31, TRIM32, TRIM33, TRIM37, TRIM39, TRIM41, TRIM5, TRIM50, TRIM52, TRIM56, TRIM62, TRIM65, TRIM68, TRIM7, TRIM71, TRIM9, TRIOBP, TRIP4, TRMT1L, TRNP1, TRPC4AP, TRPM4, TRPS1, TRRAP, TSC1, TSC2, TSG101, TSHZ2, TSNAX, TSPYL1, TSPYL2, TSSK1B, TSSK2, TSSK4, TSSK6, TTC14
- TTF1, TTF2, TTI1, TTYH2, TTYH3, TUBA1B, TUBB, TUBB2A, TUBB2B, TXN, TXNIP, TXNRD1, TYMS, U2AF2, U2SURP, UACA, UBA1, UBA2, UBA52, UBA7, UBB, UBC, UBE2C, UBE2D1, UBE2E1, UBE2E2, UBE2G1, UBE2H, UBE2I, UBE2J1, UBE2J2, UBE2K, UBE2L3, UBE2L6, UBE2N, UBE2O, UBE2Q1, UBE2Q2, UBE2S, UBE2T, UBE2U, UBE2W, UBE3C, UBE3D, UBL4A, UBN2, UBQLN1, UBQLN4, UBR2, UBR7
- UBXN2A, UBXN7, UCKL1, UFC1, UFL1, UFM1, UHRF1, UHRF2, UIMC1, ULK1, UNKL, USF1, USP1, USP10, USP13, USP15, USP16, USP20, USP22, USP25, USP28, USP30, USP33, USP35, USP36, USP37, USP39, USP4, USP44, USP5, USP6, USP7, USP8, UTP11, UTP14A, UTP14C, UTP15, UTP18, UTP23, UTP3, UTP4, UVSSA, UXT, VAMP3, VAPB, VASH1, VCAM1, VCP, VDAC1, VDAC2
- VDAC3, VDR, VGLL3, VIM, VLDLR, VPS50, VPS72, VRK1, VRK3, WASH2P, WASH3P, WASHC1, WBP11, WDHD1, WDR12, WDR24, WDR3, WDR33, WDR43, WDR5, WDR54, WDR70, WDR75, WEE1, WIZ, WNK1, WNK3, WNK4, WRN, WRNIP1, WT1, WWOX, WWP1, WWP2, WWTR1, XAGE1B, XBP1, XIAP, XPA, XPC, XRCC1, XRCC4, XRCC5, XRCC6, YAP1, YBX1, YEATS2, YEATS4, YLPM1, YPEL3
- YTHDC1, YTHDF1, YTHDF2, YWHAB, YWHAE, YWHAQ, YY1, ZAP70, ZAR1, ZBED1, ZBED4, ZBTB1, ZBTB10, ZBTB11, ZBTB14, ZBTB17, ZBTB18, ZBTB2, ZBTB20, ZBTB21, ZBTB25, ZBTB26, ZBTB3, ZBTB33, ZBTB34, ZBTB38, ZBTB39, ZBTB4, ZBTB40, ZBTB43, ZBTB44, ZBTB46, ZBTB47, ZBTB48, ZBTB5, ZBTB7A, ZBTB7B, ZBTB8A, ZBTB9, ZC3H11A, ZC3H12A, ZC3H13, ZC3H14, ZC3H18, ZC3H8, ZCCHC7, ZCCHC8, ZEB1, ZEB2, ZFHX3
- ZFHX4, ZFP1, ZFP3, ZFP30, ZFP36, ZFP36L1, ZFP42, ZFP62, ZFP64, ZFP69B, ZFP82, ZFP90, ZFPM2, ZFR, ZFTA, ZFYVE19, ZFYVE28, ZGPAT, ZHX1, ZHX2, ZIC2, ZIC3, ZKSCAN1, ZKSCAN2, ZKSCAN3, ZKSCAN4, ZKSCAN5, ZKSCAN7, ZKSCAN8, ZMAT2, ZMIZ1, ZMIZ2, ZMYM1, ZMYM2, ZMYM3, ZMYM4, ZMYM5, ZMYND11, ZMYND8, ZNF106, ZNF107, ZNF112, ZNF12, ZNF131, ZNF133, ZNF134, ZNF142, ZNF143, ZNF146, ZNF148
- ZNF16, ZNF160, ZNF165, ZNF174, ZNF180, ZNF181, ZNF184, ZNF189, ZNF195, ZNF202, ZNF205, ZNF217, ZNF224, ZNF225, ZNF229, ZNF23, ZNF239, ZNF24, ZNF248, ZNF250, ZNF251, ZNF263, ZNF264, ZNF267, ZNF28, ZNF280B, ZNF280C, ZNF280D, ZNF281, ZNF282, ZNF283, ZNF296, ZNF3, ZNF302, ZNF316, ZNF318, ZNF319, ZNF324B, ZNF326, ZNF331, ZNF335, ZNF337, ZNF33A, ZNF33B, ZNF343, ZNF346, ZNF347, ZNF35, ZNF354A, ZNF354B
- ZNF354C, ZNF362, ZNF385A, ZNF394, ZNF397, ZNF398, ZNF41, ZNF410, ZNF419, ZNF420, ZNF436, ZNF444, ZNF445, ZNF446, ZNF45, ZNF451, ZNF460, ZNF462, ZNF467, ZNF473, ZNF48, ZNF480, ZNF484, ZNF496, ZNF502, ZNF512, ZNF516, ZNF518A, ZNF518B, ZNF521, ZNF529, ZNF532, ZNF540, ZNF544, ZNF546, ZNF548, ZNF549, ZNF551, ZNF552, ZNF554, ZNF561, ZNF564, ZNF566, ZNF567, ZNF572, ZNF580, ZNF587B, ZNF592, ZNF597, ZNF605
- ZNF608, ZNF609, ZNF610, ZNF611, ZNF618, ZNF622, ZNF623, ZNF627, ZNF629, ZNF638, ZNF639, ZNF644, ZNF646, ZNF649, ZNF655, ZNF658, ZNF664, ZNF668, ZNF680, ZNF687, ZNF689, ZNF691, ZNF697, ZNF7, ZNF701, ZNF707, ZNF710, ZNF711, ZNF721, ZNF74, ZNF740, ZNF746, ZNF749, ZNF76, ZNF761, ZNF765, ZNF766, ZNF770, ZNF771, ZNF775, ZNF776, ZNF777, ZNF784, ZNF787, ZNF8, ZNF800, ZNF808, ZNF81, ZNF814, ZNF827
- ZNF84, ZNF841, ZNF845, ZNF860, ZNF865, ZNF888, ZNHIT6, ZNRF1, ZRSR2, ZRSR2P1, ZSCAN12, ZSCAN21, ZSCAN22, ZSCAN25, ZSCAN26, ZSCAN29, ZSCAN30, ZSCAN31, ZSCAN32, ZSCAN5A, ZSCAN9, ZSWIM2, ZSWIM9, ZXDC, ZYG11B, ZZZ3

Category: Ubl conjugation